Data on one enzyme class from the literature (BRENDA)
Reaction: pregnan-21-ol + NADP+ = pregnan-21-al + NADPH + H+

Substrates and products:
- 11beta,17-dihydroxy-pregn-4,11-diene-3,20,21-trione + NADPH -> 11beta,17,21-trihydroxy-pregn-4,11-diene-3,20-dione + NADP+ (i.e. 21-dehydro-delta1-cortisol; product: 21-hydroxy-delta1-cortisol); Ovis aries aries [Monder 1965]
- 11beta,17-dihydroxy-pregn-4-ene-3,20,21-trione + NADPH -> 11beta,17,21-trihydroxy-pregn-4-ene-3,20-dione + NADP+ (i.e. 21-dehydrocortisol; product: i.e. cortisol); Ovis aries aries [Monder 1965]
- 11beta-hydroxy-pregn-4-ene-3,20,21-trione + NADPH -> 11beta,21-dihydroxy-pregn-4-ene-3,20-dione + NADP+ (i.e. 21-dehydrocorticosterone; product: 21-hydroxycorticosterone); Ovis aries aries [Monder 1965]
- 17-hydroxy-pregn-4-ene-3,11,20,21-tetraone + NADPH + H+ <=> 17,21-dihydroxy-pregn-4-ene-3,11,20-trione + NADP+; Ovis aries aries [Monder 1965]
- 17-hydroxy-pregn-4-ene-3,20,21-trione + NADPH -> 17,21-dihydroxy-pregn-4-ene-3,20-dione + NADP+ (i.e. 21-dehydro-11-deoxycortisol; product: i.e. 21-hydroxy-11-deoxycortisol); Ovis aries aries [Monder 1965]
- 17alpha-hydroxy-pregn-4-ene-3,11,20,21-tetraone + NADPH -> 17alpha,21-dihydroxy-pregn-4-ene-3,11,20-trione + NADP+ (i.e. 21-dehydrocortisone, marked dependence on the nature of steroids; product: i.e. cortisone); Ovis aries aries [Monder 1965]
- pregn-4-ene-3,20,21-trione + NADPH -> 21-hydroxy-pregn-4-ene-3,20-dione + NADP+ (i.e. 21-dehydro-11-deoxy-corticosterone; product: 21-hydroxy-11-deoxy-corticosterone); Ovis aries aries [Monder 1965]

Cofactors:
- NADPH; Ovis aries aries [Monder 1965]

Inhibitors (-):
- Ag+ (complete inhibition at 0.004 mM); Ovis aries aries [Monder 1965]
- Hg2+ (53% inhibition at 0.002 mM); Ovis aries aries [Monder 1965]
- NADH (competitive inhibition); Ovis aries aries [Monder 1965]
- NADPH (competitive inhibition); Ovis aries aries [Monder 1965]
- p-mercuribenzoate (55% inhibition at 0.014 mM); Ovis aries aries [Monder 1965]

KM:
- 0.021 mM for NADPH; Ovis aries aries [Monder 1965]
- 0.118 mM for pregn-4-ene-3,20,21-trione; Ovis aries aries [Monder 1965]
- 0.137 mM for 11beta,17-dihydroxy-pregn-4,11-diene-3,20,21-trione; Ovis aries aries [Monder 1965]
- 0.137 mM for 17-hydroxy-pregn-4-ene-3,20,21-trione; Ovis aries aries [Monder 1965]
- 0.177 mM for 11beta,17-dihydroxy-pregn-4-ene-3,20,21-trione; Ovis aries aries [Monder 1965]
- 0.233 mM for 11beta-hydroxy-pregn-4-ene-3,20,21-trione; Ovis aries aries [Monder 1965]
- 0.461 mM for 17-hydroxy-pregn-4-ene-3,11,20,21-tetraone; Ovis aries aries [Monder 1965]

Source tissue:
- liver; Ovis aries aries [Monder 1965]

pH optimum:
- 5.9-6.1; Ovis aries aries [Monder 1965]

Thermal stability:
- 56 °C (80% loss of activity in 5 min); Ovis aries aries [Monder 1965]

Stability:
- not sensitive against repeated freezing and thawing; Ovis aries aries [Monder 1965]

Storage:
- -10°C, 0.01 M sodium phosphate , pH 6-7.4, 1 year; Ovis aries aries [Monder 1965]

Purification:
- to homogeneity, Sephadex G-100, starch block elelctrophoresis; Ovis aries aries [Monder 1965]

Enzyme: EC 1.1.1.151: 21-hydroxysteroid dehydrogenase (NADP+).
Class: Oxidoreductases > Acting on the CH-OH group of donors > With NAD+ or NADP+ as acceptor
Synonyms: 21-hydroxy steroid (NADP) dehydrogenase, 21-hydroxy steroid dehydrogenase, 21-hydroxy steroid dehydrogenase (NADP), NADP-21-hydroxysteroid dehydrogenase
Protein:
- sheep; Ovis aries aries [Monder 1965]

References:
[Monder 1965] Monder, C.; White, A. The 21-hydroxysteroid dehydrogenases of liver. A nicotinamide adenine dinucleotide phosphate dehydrogenase and two nicotinamide adenine dinucleotide dehydrogenases (1965), J. Biol. Chem., 240, 71-77.